L-leucine biosynthesis in Roseobacter denitrificans (strain ATCC 33942 / OCh 114) (Erythrobacter sp. (strain OCh 114)) (Roseobacter denitrificans)

Class: Amino-acid biosynthesis

Sub-pathway: L-leucine from 3-methyl-2-oxobutanoate
Step 2 of 4: 3-isopropylmalate dehydratase large subunit, gene leuC (RD1_0616), UniProt Q16CH7, EC 4.2.1.33
  (2R,3S)-3-isopropylmalate = (2S)-2-isopropylmalate [RHEA:32287]
  Cofactors: [4Fe-4S] cluster
  Evidence for the pathway: by sequence model
Step 2 of 4: 3-isopropylmalate dehydratase small subunit, gene leuD (RD1_0226), UniProt Q16DI8, EC 4.2.1.33
  (2R,3S)-3-isopropylmalate = (2S)-2-isopropylmalate [RHEA:32287]
  Function: Catalyzes the isomerization between 2-isopropylmalate and 3-isopropylmalate, via the formation of 2-isopropylmaleate.
  Evidence for the pathway: by sequence model
